The EPG-3/VMP1 (EPG/VPM) Scramblase Family (TC 8.A.97)

Transporter Classification Database family. Class 8: Accessory Factors Involved in Transport; subclass 8.A: Auxiliary transport proteins.

The EPG-3/VMP1 (EPG/VPM) Scramblase Family

During autophagosome formation in mammalian cells, isolated membranes (IM) (autophagosome precursors) dynamically contact the ER. Zhao et al. 2017 demonstrated that the ER-localized metazoan-specific autophagy protein EPG-3/VMP1 controls ER-IM contacts. Loss of VMP1 causes stable association of the IM with the ER, thus blocking autophagosome formation. Interaction of WIPI2 with the ULK1/FIP200 complex and PI3P contributes to the formation of ER-IM contacts, and these interactions are enhanced by VMP1 depletion. VMP1 controls contact formation by promoting SERCA (sarco[endo]plasmic reticulum calcium ATPase) activity. VMP1 interacts with SERCA and prevents formation of the SERCA/PLN/SLN inhibitory complex. VMP1 also modulates ER contacts with lipid droplets, mitochondria, and endosomes. These ER contacts are elevated by the SERCA inhibitor thapsigargin. Calmodulin acts as a sensor/effector to modulate the ER contacts mediated by VMP1/SERCA. Zhao et al. 2017 thus reveals that VMP1 modulates SERCA activity to control ER contacts.

Human VMP1 is a stress-induced protein that, when overexpressed, promotes formation of intracellular vacuoles followed by cell death. It may be involved in the cytoplasmic vacuolization of acinar cells during the early stage of acute pancreatitis, and it plays a role in the initial stages of the autophagic process through its interaction with BECN1. It may also be involved in cell-cell adhesion and plays an essential role in formation of cell junctions (Sauermann et al. 2008). The ectopic P-granules protein, EPG-3, of C. elegans is also thought to act in autophagasome and omegasome formation (Tian et al. 2010). These proteins appear to contain a DedA domain.